purine nucleobases degradation I (anaerobic) (MetaCyc pathway; reactions matched in BKMS-react)

- guanine deaminase (EC 3.5.4.3) [Homo sapiens GDA; Mus musculus Gda; Saccharomyces cerevisiae S288C GUD1; Escherichia coli K-12 guaD; Bacillus subtilis subsp. subtilis str. 168 guaD]: guanine + H2O = xanthine + NH3
   note: natural substrates
   ids: KEGG R01676; MetaCyc GUANINE-DEAMINASE-RXN; SABIO-RK 127; BRENDA BR22740
- aminoimidazolase (EC 3.5.4.8): 4-aminoimidazole + H2O = imidazol-4-one + NH3
   note: natural substrates
   ids: KEGG R04731; MetaCyc R13-RXN; BRENDA BR22745
- formimidoyltetrahydrofolate cyclodeaminase (EC 4.3.1.4) [Homo sapiens FTCD; Mus musculus Ftcd]: 5-formimidoyltetrahydrofolate = 5,10-methenyltetrahydrofolate + NH3
   note: natural substrates
   ids: KEGG R02302; MetaCyc 4.3.1.4-RXN; SABIO-RK 2264; BRENDA BR3426
- glycine formimidoyltransferase (EC 2.1.2.4): 5-formimidoyltetrahydrofolate + glycine = tetrahydrofolate + N-formimidoylglycine
   note: natural substrates
   ids: KEGG R02729; MetaCyc GLYCINE-FORMIMINOTRANSFERASE-RXN; BRENDA BR43943
- acetate kinase (EC 2.7.2.1) [Escherichia coli K-12 ackA, eutP, eutQ; Bacillus subtilis subsp. subtilis str. 168 ackA]; propionate kinase (EC 2.7.2.15) [Escherichia coli K-12 tdcD]; carbamate kinase (EC 2.7.2.2) [Escherichia coli K-12 allK]; phosphoribosylglycinamide formyltransferase 1 (EC 2.1.2.2) [Homo sapiens GART; Mus musculus Gart; Saccharomyces cerevisiae S288C ADE8; Escherichia coli K-12 purN; Arabidopsis thaliana PUR3; Bacillus subtilis subsp. subtilis str. 168 purN]: ATP + acetate = ADP + acetyl phosphate
   note: natural substrates
   ids: KEGG R00315; MetaCyc ACETATEKIN-RXN; SABIO-RK 71; BRENDA BR47820
- glycine reductase (EC 1.21.4.2): acetyl phosphate + NH3 + thioredoxin disulfide + H2O = glycine + phosphate + thioredoxin
   note: natural substrates, generic
   ids: KEGG R07226; MetaCyc RXN-7566; BRENDA BR47373
-  (EC 4.1.1); no enzyme assigned: 5-Aminoimidazole + CO2 <=> 5-Amino-4-imidazole carboxylate
   note: natural substrates
   ids: KEGG R04732; MetaCyc R62-RXN
-  (EC 3.5.2): N-Formiminoglycine <=> Imidazolone + H2O
   note: natural substrates
   ids: KEGG R04026; MetaCyc R63-RXN
-  (EC 1.17.99.M4): hypoxanthine + oxidized electron carrier + H2O = xanthine + reduced two electron carrier
   note: natural substrates, generic
   ids: MetaCyc RXN-21065
-  (EC 1.17.99.M4): purine + H2O + oxidized electron carrier = hypoxanthine + reduced two electron carrier
   note: natural substrates, generic
   ids: MetaCyc RXN-8755
-  (EC 3.5.2); no enzyme assigned: Xanthine + H2O <=> 5-Ureido-4-imidazole carboxylate
   note: natural substrates
   ids: KEGG R02141; MetaCyc R127-RXN
- methenyltetrahydrofolate cyclohydrolase (EC 3.5.4.9) [Homo sapiens MTHFD1, MTHFD2L, MTHFD2; Mus musculus Mthfd1, Mthfd2l, Mthfd2; Saccharomyces cerevisiae S288C ADE3, MIS1; Escherichia coli K-12 folD; Arabidopsis thaliana FOLD1, FOLD2, FOLD3, FOLD4; Bacillus subtilis subsp. subtilis str. 168 folD]: 5,10-methenyltetrahydrofolate + H2O = 10-formyltetrahydrofolate
   note: natural substrates
   ids: KEGG R01655; MetaCyc METHENYLTHFCYCLOHYDRO-RXN; SABIO-RK 74; BRENDA BR22746
-  (EC 3.5.1);  (EC 3.5.3): 5-Ureido-4-imidazole carboxylate + H2O <=> 5-Amino-4-imidazole carboxylate + Ammonia + CO2
   note: natural substrates
   ids: KEGG R04857; MetaCyc R128-RXN
- formyltetrahydrofolate deformylase (EC 3.5.1.10) [Escherichia coli K-12 purU; Arabidopsis thaliana PURU1, PURU2; Bacillus subtilis subsp. subtilis str. 168 purU]: 10-formyltetrahydrofolate + H2O = formate + tetrahydrofolate
   note: This reaction produces formate from formyl-THF, providing the major source of formate for the purT-dependent synthesis of 5'-phosphoribosyl-N-formylglycinamide (FGAR) during aerobic growth. It may also play a role in regulating the 1-carbon pool.; natural substrates
   ids: KEGG R00944; MetaCyc FORMYLTHFDEFORMYL-RXN; SABIO-RK 1259; BRENDA BR22680
- formate dehydrogenase (EC 1.17.1.9) [Saccharomyces cerevisiae S288C FDH1; Escherichia coli K-12 fdoG; Arabidopsis thaliana FDH1]: formate + NAD+ = CO2 + NADH + H+
   note: natural substrates
   ids: KEGG R00519; MetaCyc 1.2.1.2-RXN; SABIO-RK 939; BRENDA BR29391
Gene names in square brackets are Swiss-Prot proteins with that EC number.